MNXR171006: reaction in the MetaNetX namespace

Reaction: 4-phosphooxy-L-aspartyl-tRNA(Asn) + NH4(+) = L-Asparaginyl-tRNA(Asn) + phosphate
Not balanced or not checked.
Compounds:
- 4-phosphooxy-L-aspartyl-tRNA(Asn) (MNXM1091026; rheaG:15033)
- NH4(+) (MNXM729302; chebi:28938), H4N, charge 1, SMILES [H][N+]([H])([H])[H]
- L-Asparaginyl-tRNA(Asn) (MNXM741177; biggM:asntrna), C14H19N7O5*, charge 1, SMILES [*]CC1OC(N2C=NC3=C2N=CN=C3N)C(OC(=O)C([NH3+])CC(N)=O)C1O
- phosphate (MNXM9; chebi:43474), HO4P, charge -2, SMILES [H]OP(=O)([O-])[O-]

The same reaction in each source database:
- Rhea 57920: 4-phospho-L-aspartyl-tRNA(Asn) + NH4(+) = L-asparaginyl-tRNA(Asn) + phosphate + H(+)
